CNR1 (Homo sapiens): relations recorded in Comparative Toxicogenomics Database
Pathway Commons computed the links between genes from records about chemicals. Many just mean that two genes share a chemical or a treatment in the cited papers.

CNR1 catalyses a step that precedes the step catalysed by CGA [PMID 10422789, 11730719, 17953657, 23071612, 27429655]; CGB3 [PMID 10422789, 11730719, 17953657, 19541795, 27429655]; CGB5 [PMID 10422789, 11730719, 17953657, 19541795, 27429655]; CGB8 [PMID 10422789, 11730719, 17953657, 19541795, 27429655]; LHB [PMID 10422789, 11730719, 17953657, 23071612, 27429655].
CNR1 changes the state of ARRB2 [PMID 10422789, 11730719, 17953657, 25191754, 27429655]; CARM1 [PMID 10422789, 11730719, 17953657, 20360387, 27429655]; CXCL8; DISC1 [PMID 10422789, 11730719, 16293762, 17953657, 27429655]; ESR1 [PMID 10422789, 11730719, 17953657, 20360387, 27429655]; GLP1R [PMID 10422789, 11730719, 17953657, 25191754, 27429655]; GRK2 [PMID 10422789, 11730719, 17953657, 25191754, 27429655]; HRH2 [PMID 10422789, 11730719, 17953657, 27429655]; INHBA [PMID 10422789, 11730719, 17953657, 20074812, 27429655]; JUN [PMID 8526880]; PDE4B [PMID 10422789, 11730719, 16293762, 17953657, 27429655]; PRL [PMID 10422789, 11730719, 17953657, 20074812, 27429655]; PTK2 [PMID 10422789, 11730719, 12826277, 17953657, 27429655]; RAP1B [PMID 10422789, 11730719, 17953657, 21693435, 27429655]; SERPINE1 [PMID 20668920]; TFF1 [PMID 10422789, 11730719, 17953657, 20360387, 27429655].
CNR1 controls expression of ATG5 [PMID 8526880]; CFTR [PMID 8526880]; CYP27A1 [PMID 23894352]; CYP7A1 [PMID 23894352]; CYP8B1 [PMID 23894352].
CNR1 controls production of 3',5'-cyclic AMP [PMID 10422789, 11730719, 17953657, 27429655].
CNR1 has its expression controlled by IL4 [PMID 17041005]; INS [PMID 28628672]; NOG [PMID 27188386]; STAT5A [PMID 17041005]; STAT6 [PMID 17041005]; TGFB1 [PMID 30165855]; TNF.
CNR1 has its state changed by A2M [PMID 27262837, 29294249]; CYP2D6 [PMID 27936172].
CNR1 is affected by (R)-noradrenaline [PMID 29650773]; 17beta-estradiol [PMID 17404688, 30165855, 31154070]; 2-(2-amino-3-methoxyphenyl)chromen-4-one [PMID 10871313]; 2-arachidonyl glyceryl ether; 3-isobutyl-1-methyl-7H-xanthine [PMID 28628672]; 4-Hydroxy-N-desmethyltamoxifen [PMID 27936172]; 5-aza-2'-deoxycytidine [PMID 22262103]; 8-Br-cAMP [PMID 22079614]; AB-Fubinaca [PMID 28597570]; AKB48 [PMID 27429655, 27527584, 30550854]; AM-251 [PMID 17596442, 20626112, 27071101, 27114535, 29883990, 29982505 and 1 more]; Adb-fubinaca; BAY11-7085 [PMID 21525939]; CGP 52608 [PMID 28238834]; Delta(9)-tetrahydrocannabinol [PMID 9813289, 10461028, 11517236, 16760363, 17041005, 20600638 and 15 more]; Delta(9)-tetrahydrocannabinolic acid [PMID 28861508, 32510591]; L-ascorbic acid [PMID 28285367]; N(alpha)-methyl-L-tryptophan [PMID 31054353]; N-benzyloxycarbonyl-L-leucyl-L-leucyl-L-leucinal [PMID 21525939]; S-(1,2-dichlorovinyl)-L-cysteine [PMID 35811015]; Silver [PMID 26551752, 27131904]; acetaldehyde [PMID 21863215]; actinomycin D [PMID 21525939]; afimoxifene [PMID 27936172]; aflatoxin B1 [PMID 27153756].
CNR1 is affected by all-trans-retinoic acid [PMID 16477621, 21934132, 23724009]; anandamide [PMID 10871313, 19147270, 31024316]; aristolochic acid A [PMID 33212167]; benzo[a]pyrene [PMID 27901495]; bisphenol F [PMID 28628672]; cannabidiol [PMID 27932991, 30033591, 33817834]; carbazoles; cisplatin [PMID 27392435]; colforsin daropate hydrochloride [PMID 28861508, 31154070]; cycloheximide [PMID 17041005, 22258905]; cytarabine [PMID 21198554]; dexamethasone [PMID 25047013, 28628672]; dioxygen [PMID 21863215]; dorsomorphin [PMID 27188386]; entinostat [PMID 27188386]; gemcitabine [PMID 21525939]; guanosine 5'-[gamma-thio]triphosphate; hydrogen peroxide [PMID 21863215, 28285367]; indazoles [PMID 27429655]; indoles [PMID 27429655]; indometacin [PMID 28628672]; lipopolysaccharide [PMID 24448467, 35811015]; medroxyprogesterone acetate [PMID 20843944, 31154070]; methylisothiazolinone [PMID 31629900]; methylmercury chloride [PMID 37210002].
CNR1 is affected by morphine [PMID 22258905]; phenylmercury acetate [PMID 27188386]; progesterone [PMID 17404688, 20864642]; pyrrolidine dithiocarbamate [PMID 21525939]; ricinoleic acid; rimonabant [PMID 10422789, 10871313, 16822929, 26558620, 26888056, 27513693 and 3 more]; silicon dioxide [PMID 22300531, 25895662]; tamoxifen [PMID 27936172]; temozolomide [PMID 31758290]; trichostatin A [PMID 24935251]; triclosan [PMID 30510588]; valproic acid [PMID 23179753, 24383497, 24935251, 26272509, 27188386, 28001369 and 1 more].
CNR1 is in a complex with ARRB2; HTR2A; RORA.